Clusterin is over expressed in kidney fibrosis
Role of kidney biomarkers of chronic kidney disease: An update. Zeba Khan, et al. Saudi J Biol Sci. 2014 Sep;21(4):294-299. PMC4150227, Figure 2

Clusterin is over expressed in kidney fibrosis. AP 1 protein and protein kinase C enzyme in TGF β 1 pathway trigger the expression of clusterin.

Possible Homo sapiens genes, matched automatically to the figure's text: JUN, FOSL2, FOSL1, TGFB1, JUNB, JUND, FOS, FOSB
